β2-Receptor agonist leading to Cardiomyopathy
Adverse outcome pathway 557, AOP-Wiki. Short name: Overstimulation of β2-Receptor,  Cardiomyopathy

Abstract:
Stimulation of β2-adrenergic receptors, under pathological conditions, can contribute to the development of cardiomyopathy. While β2-receptors normally regulate myocardial contraction through Gs protein signaling, chronic or excessive activation leads to maladaptive changes in the myocardium. Sustained stimulation results in calcium overload, oxidative stress, and mitochondrial dysfunction, triggering apoptosis and promoting myocardial remodeling, including hypertrophy and fibrosis. Conditions such as stress cardiomyopathy (Takotsubo syndrome) and chronic sympathetic overactivation highlight the detrimental effects of β2-receptor overstimulation. Excessive catecholamine release or overuse of β2-selective agonists further exacerbates myocardial stress, progressing to structural and functional cardiac deterioration. Clinical manifestations include dilated cardiomyopathy, hypertrophic remodeling, and arrhythmias. Although β2-receptor activation is physiologically beneficial in acute settings, prolonged overstimulation can contribute to cardiomyopathy through mechanisms of calcium dysregulation and maladaptive remodeling.

Events in order:
1. Molecular initiating event: Increased activity, beta-2 adrenergic receptor [molecular level]
2. Adverse outcome: Abnormal Cardiac Structure and Function [organ level]

Known modulating factors:
Modulating Factor (MF) | Influence or Outcome | KER(s) involved
| |